EC 1.1.1.44: phosphogluconate dehydrogenase (NADP(+)-dependent, decarboxylating)

Other names: 6PGD; 6-phosphogluconic carboxylase; 6-phosphogluconic dehydrogenase; phosphogluconic acid dehydrogenase
Class: Oxidoreductases (EC 1.-.-.-) > Acting on the CH-OH group of donors (EC 1.1.-.-) > With NAD(+) or NADP(+) as acceptor (EC 1.1.1.-)
Reaction catalysed:
- 6-phospho-D-gluconate + NADP(+) = D-ribulose 5-phosphate + CO2 + NADPH
Rhea reactions: 6-phospho-D-gluconate + NADP(+) = D-ribulose 5-phosphate + CO2 + NADPH (RHEA:10116)
Comments:
- The enzyme participates in the oxidative branch of the pentose phosphate pathway, whose main purpose is to produce NADPH and pentose for biosynthetic reactions.
- Highly specific for NADP(+). cf. EC 1.1.1.343.
Pathways recorded on its proteins:
- Carbohydrate degradation; pentose phosphate pathway; D-ribulose 5-phosphate from D-glucose 6-phosphate (oxidative stage) (62)

Swiss-Prot proteins (62 in 57 organisms):
- Aggregatibacter actinomycetemcomitans (Actinobacillus actinomycetemcomitans) (Haemophilus actinomycetemcomitans): gnd (P70718)
- Arabidopsis thaliana (Mouse-ear cress): PGD1 (Q9SH69), PGD2 (Q9FWA3), PGD3 (Q9FFR3)
- Aspergillus nidulans (strain FGSC A4 / ATCC 38163 / CBS 112.46 / NRRL 194 / M139) (Emericella nidulans): AN10233 (C8VP36)
- Bacillus licheniformis: gntZ (P52207)
- Bacillus subtilis (strain 168): gndA (P80859)
- Buchnera aphidicola subsp. Acyrthosiphon pisum (strain APS) (Acyrthosiphon pisum symbiotic bacterium): gnd (P57208)
- Buchnera aphidicola subsp. Baizongia pistaciae (strain Bp): gnd (Q89AX5)
- Buchnera aphidicola subsp. Schizaphis graminum (strain Sg): gnd (Q9ZHD9)
- Caenorhabditis elegans: T25B9.9 (Q17761)
- Candida albicans (Yeast): DOR14 (O13287)
- Ceratitis capitata (Mediterranean fruit fly) (Tephritis capitata): Pgd (P41570)
- Chlamydia muridarum (strain MoPn / Nigg): gnd (Q9PKX7)
- Chlamydia pneumoniae (Chlamydophila pneumoniae): gnd (Q9Z8I3)
- Chlamydia trachomatis serovar D (strain ATCC VR-885 / DSM 19411 / UW-3/Cx): gnd (O84066)
- Citrobacter amalonaticus: gnd (P41581)
- Citrobacter freundii: gnd (P41583)
- Citrobacter koseri (Citrobacter diversus): gnd (P41582)
- Cunninghamella elegans: 6-PGD (O60037)
- Dictyostelium discoideum (Social amoeba): gnd (Q8TA03)
- Drosophila melanogaster (Fruit fly): Pgd (P41572)
- Drosophila simulans (Fruit fly): Pgd (P41573)
- Escherichia coli: gnd (P37754)
- Escherichia coli (strain K12): gnd (P00350)
- Haemophilus ducreyi (strain 35000HP / ATCC 700724): gnd (Q7VMX4)
- Haemophilus influenzae (strain ATCC 51907 / DSM 11121 / KW20 / Rd): gnd (P43774)
- Homo sapiens (Human): PGD (P52209)
- Klebsiella planticola (Raoultella planticola): gnd (P41575)
- Klebsiella pneumoniae: gnd (P41576)
- Klebsiella terrigena (Raoultella terrigena): gnd (P41577)
- Lactococcus lactis subsp. cremoris (strain MG1363): gnd (P96789)
- Lactococcus lactis subsp. lactis (strain IL1403) (Streptococcus lactis): gnd (Q9CHU6)
- Mus musculus (Mouse): Pgd (Q9DCD0)
- Oryza sativa subsp. japonica (Rice): G6PGH1 (Q9LI00), G6PGH2 (Q2R480)
- Ovis aries (Sheep): PGD (P00349)
- Pseudescherichia vulneris (Escherichia vulneris): gnd (P41574)
- Rattus norvegicus (Rat): Pgd (P85968)
- Saccharomyces cerevisiae (strain ATCC 204508 / S288c) (Baker's yeast): GND1 (P38720), GND2 (P53319)
- Salmonella typhimurium (strain LT2 / SGSC1412 / ATCC 700720): gnd (P14062)
- Schizosaccharomyces pombe (strain 972 / ATCC 24843) (Fission yeast): SPBC660.16 (P78812)
- Shigella boydii: gnd (P41578)
- Shigella dysenteriae: gnd (P41579)
- Shigella flexneri: gnd (P37756)
- Shigella sonnei: gnd (P41580)
- Spinacia oleracea (Spinach): pgdC (Q94KU1), pgdP (Q94KU2)
- Staphylococcus aureus (strain COL): gnd (Q5HFR2)
- Staphylococcus aureus (strain MRSA252): gnd (Q6GGI7)
- Staphylococcus aureus (strain MSSA476): gnd (Q6G954)
- Staphylococcus aureus (strain MW2): gnd (P63335)
- Staphylococcus aureus (strain Mu50 / ATCC 700699): gnd (Q931R3)
- Staphylococcus aureus (strain N315): gnd (P63334)
- Staphylococcus epidermidis (strain ATCC 12228 / FDA PCI 1200): gnd (Q8CP47)
- Staphylococcus epidermidis (strain ATCC 35984 / DSM 28319 / BCRC 17069 / CCUG 31568 / BM 3577 / RP62A): gnd (Q5HP42)
- Sus scrofa (Pig): PGD (P14332)
- Synechococcus elongatus (strain ATCC 33912 / PCC 7942 / FACHB-805) (Anacystis nidulans R2): gnd (P21577)
- Synechocystis sp. (strain ATCC 27184 / PCC 6803 / Kazusa): gnd (P52208)
- Treponema pallidum (strain DSM 117211 / Nichols): gnd (O83351)
- Trypanosoma brucei brucei: GND (P31072)
